# butanoyl-CoA:acetyl-CoA C-butanoyltransferase
KEGG reaction R01177

Equation:
Acetyl-CoA + Butanoyl-CoA <=> CoA + 3-Oxohexanoyl-CoA

Compounds:
  CoA (C00010, C21H36N7O16P3S)
  Acetyl-CoA (C00024, C23H38N7O17P3S)
  Butanoyl-CoA (C00136, C25H42N7O17P3S)
  3-Oxohexanoyl-CoA (C05269, C27H44N7O18P3S)

Substrate-product pairs:
  CoA / Butanoyl-CoA (RC00004)
  Acetyl-CoA / 3-Oxohexanoyl-CoA (RC00326)

Pathways:
  Fatty acid elongation (map00062)
  Fatty acid degradation (map00071)
  Metabolic pathways (map01100)
  Fatty acid metabolism (map01212)

Modules:
  Fatty acid elongation in mitochondria (M00085)
  beta-Oxidation (M00087)

Enzymes:
  acetyl-CoA C-acyltransferase (EC 2.3.1.16)
  acetyl-CoA C-acetyltransferase (EC 2.3.1.9)

Orthologs:
  acetyl-CoA C-acetyltransferase (ACAT, atoB, K00626): human ACAT1, ACAT2; budding yeast ERG10; Arabidopsis AACT1, ACAT2; E. coli atoB, yqeF
  acetyl-CoA acyltransferase (fadA, fadI, K00632): E. coli fadI, fadA
  acetyl-CoA acyltransferase 2 (ACAA2, K07508): human ACAA2
  acetyl-CoA acyltransferase (HADHB, K07509): human HADHB
  acetyl-CoA acyltransferase 1 (ACAA1, POT1, K07513): human ACAA1; budding yeast POT1; Arabidopsis PKT4, PKT3, KAT5

Cross-references:
  RHEA: 31114
